MNXR118158: reaction in the MetaNetX namespace

Reaction: D-glucose (MNXM1364061) + 2-phenylethanol (MNXM2476) = Phenylethyl beta-D-glucopyranoside (MNXM728411) + H2O (WATER)
Mass and charge balanced.
EC numbers: 3.2.1

The same reaction in each source database:
- MetaCyc RXN-13541: 2-phenylethyl beta-D-glucopyranoside + H2O => 2-phenylethanol + D-glucopyranose
- ModelSEED rxn47265: H2O + 2-phenylethyl beta-D-glucopyranoside = D-Glucose + 2-phenylethanol
